Relations between molecules in a Homo sapiens pathway from PathBank.
Pathway Commons derived these pairs by rule from the database's reactions. Any PMIDs belong to those reactions, and may not test the pair.

- Each of ABCC8, KCND2, KCNE2, KCNH2, KCNIP2 controls transport of the chemical potassium(1+) [PMID 9023774, 9230439, 9452476, 9831708, 10025409, 10219239 and 51 more].
- ALG10B controls transport of the chemical potassium(1+).
- Each of CACNA1A, CACNB1, GRIN1, GRIN2A, ORAI1 controls transport of the chemical calcium(2+) [PMID 1309948, 2457808, 2844759, 5961668, 6218823, 8107964 and 49 more].
- Each of CACNA1C, CACNA2D2 controls transport of the chemical calcium(2+) [PMID 1309948, 2457808, 2844759, 5961668, 6218823, 7641683 and 63 more].
- Each of CACNA1G, CACNA1H, GRIN3A, KCNQ2, KCNQ3, KCNQ4, KCNQ5 controls transport of the chemical calcium(2+).
- Each of CHRNA4, CHRNB2 controls transport of the chemical potassium(1+); calcium(2+) [PMID 1309948, 2457808, 2844759, 5961668, 6218823, 8107964 and 49 more].
- SLC2A2 controls transport of the chemical D-glucopyranose [PMID 1701966, 2182619, 2656669, 3103217, 3170580, 3399500 and 23 more].
- Found in complexes with one another: CACNA1A, CACNA2D2, CACNB1.

Genes (23): ABCC8, ALG10B, CACNA1A, CACNA1C, CACNA1G, CACNA1H, CACNA2D2, CACNB1, CHRNA4, CHRNB2, GRIN1, GRIN2A, GRIN3A, KCND2, KCNE2, KCNH2, KCNIP2, KCNQ2, KCNQ3, KCNQ4, KCNQ5, ORAI1, SLC2A2
Small molecules (3): D-glucopyranose; calcium(2+); potassium(1+)

Pathway: Glibenclamide Action Pathway